Curated chemical-gene interactions, Comparative Toxicogenomics Database
Organism: organism not stated

The compound results in decreased activity of protein:
- UGCG (PMID 24448832)

Compound: n-(n-nonyl)-deoxygalactonojirimycin (MeSH C478942)
